Prkcb: innate immunity interactions
Curated in InnateDB. Organism: Mus musculus.

- Complex of 3 interactors (physical association). anti bait coimmunoprecipitation, platelet, peripheral blood, PMID 18840708
- Complex of 4 interactors (physical association). anti bait coimmunoprecipitation, lymphocyte, spleen, PMID 12618484
- Prkcb interacts with Ldb3 (physical association). anti tag coimmunoprecipitation, PMID 10391924; affinity chromatography technology, PMID 10391924